One lipid class (a kind of Ganglioside), from SwissLipids.
SMILES: O[C@H]1[C@H]([C@H](O[C@H]([C@@H]1O)O[C@@H]2[C@H](O[C@@H](OC[C@@H]([C@@H](*)O)NC(=O)*)[C@@H]([C@H]2O)O)CO)CO)O[C@H]3[C@@H]([C@H]([C@@H](O)[C@H](O3)CO)O[C@@H]4O[C@@H]([C@@H]([C@@H]([C@H]4O)O[C@]5(O[C@]([C@@H]([C@H](C5)O)NC(CO)=O)([C@@H]([C@@H](CO)O)O)[H])C([O-])=O)O[C@H]6[C@@H]([C@H]([C@@H](O)[C@H](O6)CO)O)NC(C)=O)CO)NC(C)=O

This is N-acetyl-beta-D-galactosaminyl-(1->4)-[alpha-N-glycoloylneuraminosyl-(2->3)]-beta-D-galactosyl-(1->3)-N-acetyl-beta-D-galactosaminyl-(1->4)-beta-D-galactosyl-(1->4)-beta-D-glucosyl-(11')-ceramide(1-).